CTP biosynthesis via de novo pathway in Saccharolobus islandicus (strain L.S.2.15 / Lassen #1) (Sulfolobus islandicus)

Class: Pyrimidine metabolism

Sub-pathway: UDP from UMP (UMPK route)
Step 1 of 1: Uridylate kinase, gene pyrH (LS215_1334), UniProt C3MPM9, EC 2.7.4.22
  UMP + ATP = UDP + ADP [RHEA:24400]
  Regulation: Inhibited by UTP.
  Location: Cytoplasm
  Function: Catalyzes the reversible phosphorylation of UMP to UDP.
  Evidence for the pathway: by sequence model
